mmu-miR-141-3p
Mus musculus, miRTarBase

Content: experimentally tested microRNA to target interactions; genes are those of the organism named

Repressed targets with strong evidence (12):
- Cdh11 (cadherin 11): Luciferase reporter assay, Western blot; PMID 19745813
- Dlx5 (distal-less homeobox 5): qRT-PCR, Luciferase reporter assay, Western blot (site TCAGTTTTGGGACTACAGTGTTG); PMID 19454767
- Fibin (fin bud initiation factor homolog (zebrafish)): Luciferase reporter assay, Western blotting, Microarray, qRT-PCR; PMID 33534778
- Fkbp5 (FK506 binding protein 5): Luciferase reporter assay, Western blotting, Microarray, qRT-PCR; PMID 33534778
- Igf2 (insulin-like growth factor 2): Luciferase reporter assay, Western blot; PMID 26247408
- Mapk14 (mitogen-activated protein kinase 14): Luciferase reporter assay, Microarray, qRT-PCR, Western blot (site AGUGUAAAGCCAAUUCCAGUGUUGGA, GCACAUGUGACCAUGCUGUGUUAGG); PMID 22101765
- Mitf (melanogenesis associated transcription factor): Luciferase reporter assay, Western blotting, Microarray, qRT-PCR; PMID 32034251
- Mnx1 (motor neuron and pancreas homeobox 1): Luciferase reporter assay, qRT-PCR, Western blot; PMID 26801823
- Slc23a2 (solute carrier family 23 (nucleobase transporters), member 2): Luciferase reporter assay, qRT-PCR (site CAGUGUUU); HITS-CLIP, Luciferase reporter assay, qRT-PCR (site UCUUUGAAAUCAGUGU); PMID 25617715, 23142080
- Slc25a3 (solute carrier family 25 (mitochondrial carrier, phosphate carrier), member 3): Luciferase reporter assay, Microarray, qRT-PCR, Western blot; PMID 23034391
- Zeb1 (zinc finger E-box binding homeobox 1): Reporter assay; PMID 21049046, 18411277
- Zeb2 (zinc finger E-box binding homeobox 2): Reporter assay; PMID 21049046

Tested and not found to be a functional target (2):
- Klf5 (Kruppel-like transcription factor 5): Reporter assay; PMID 15131085
- Stk3 (serine/threonine kinase 3): Reporter assay; PMID 15131085

Weak evidence from HITS-CLIP, PMID 21258322 (4):
- Dph7 (diphthamine biosynethesis 7)
- Hnf4g (hepatocyte nuclear factor 4, gamma)
- Homez (homeodomain leucine zipper-encoding gene)
- N4bp2l2 (NEDD4 binding protein 2-like 2)

Weak evidence from HITS-CLIP, PMID 23142080 (12):
- Hephl1 (hephaestin-like 1)
- Mtmr6 (myotubularin related protein 6)
- Ccdc110 (coiled-coil domain containing 110)
- Lsm12 (LSM12 homolog)
- Myh10 (myosin, heavy polypeptide 10, non-muscle)
- Olfm1 (olfactomedin 1)
- Tgfb2 (transforming growth factor, beta 2)
- Fam227a (family with sequence similarity 227, member A)
- Mc1r (melanocortin 1 receptor)
- Qki (quaking, KH domain containing RNA binding)
- Abhd18 (abhydrolase domain containing 18)
- Adprm (ADP-ribose/CDP-alcohol diphosphatase, manganese dependent)

Weak evidence from HITS-CLIP, PMID 25083871 (12):
1600012H06Rik, Defb21, Erc2, Fat3, Flnb, Hipk3, Ppp4r2, Ptpn21, Rasgrp1, Smurf2, Wdr70, Zfp408
